Dihydroxyacetone
Mesocricetus auratus, Comparative Toxicogenomics Database, MeSH D004098

Interactions in context:
- Dihydroxyacetone promotes the reaction [Glucose results in increased secretion of INS protein] (PMID 22664483)
- triphenyltin chloride inhibits the reaction [Dihydroxyacetone promotes the reaction [Glucose results in increased secretion of INS protein]] (PMID 22664483)
